MNXR174665: Mg2+-ATPase

Reaction: H(+) [side 1] + 24:0-18:3-PS [side 2] + ADP [side 1] + phosphate [side 1] = 24:0-18:3-PS [side 1] + ATP [side 1] + H2O [side 1]
Mass and charge balanced. Transport between compartments.
EC numbers: 3.6.3.1 (Transferred entry: 7.6.2.1)

The same reaction in each source database:
- ModelSEED rxn18338 (Mg2+-ATPase; 3.6.3.1-RXN.ce.metaexp.CPD-8410_CPD-8410; ATP phosphohydrolase (phospholipid-flipping); aminophospholipid-transporting ATPase; flippase; phospholipid-translocating ATPase): H2O [inside] + ATP [inside] + 1-24:0-2-18:3-phosphatidylserine [inside] = ADP [inside] + Phosphate [inside] + H+ [inside] + 1-24:0-2-18:3-phosphatidylserine [outside]
